Organism: Homo sapiens

Ligands in cell-cell communication lists:
1. SELL (L-selectin): listed by CellChatDB (via LIANA), CellChatDB v2, Cellinker (via LIANA), LIANA consensus, NicheNet v2; most lists have ligand and receptor the other way round; SELL signalling; cell-cell contact; PMID 22814396

Receptor: PODXL
Protein name: Podocalyxin